Curated chemical-gene interactions, Comparative Toxicogenomics Database
Organism: Homo sapiens

The compound metabolite results in decreased activity of protein:
- PTGS2 (PMID 14709628)

The compound results in decreased activity of protein:
- PTGS2 (PMID 14709628)

Interactions in context:
- CYP2D6 protein results in increased metabolism of the compound (PMID 14709628)
- CYP3A4 protein results in increased metabolism of the compound (PMID 14709628)

Compound: indomethacin phenethylamide (MeSH C489645)
